# Lbp, lipopolysaccharide binding protein (Mus musculus)

Lipid-related gene in the LIPID MAPS Proteome Database (LMP001747). Gene ID 16803. UniProt Q61805.

Synonyms: Bpifd2; Ly88
Map Location: 2 H1 2 78.72 cM
Function: Binds to the lipid A moiety of bacterial lipopolysaccharides (LPS), a glycolipid present in the outer membrane of all Gram-negative bacteria, and acts as an affinity enhancer for CD14, facilitating its association with LPS. Promotes the release of cytokines in response to bacterial lipopolysaccharide (By similarity). {ECO:0000250}.
Similarity: Belongs to the BPI/LBP/Plunc superfamily. BPI/LBP family. {ECO:0000305}.
Subcellular Location: Secreted.
Subunit: When bound to LPS, interacts (via C-terminus) with soluble CD14. {ECO:0000250}.
KEGG pathways: NF-kappa B signaling pathway; Salmonella infection; Toll-like receptor signaling pathway; Tuberculosis
GO function: lipopolysaccharide binding (IDA); lipoteichoic acid binding (IEA); receptor binding (IDA)
GO process: acute-phase response (IMP); cellular response to lipoteichoic acid (IEA); defense response to Gram-negative bacterium (IMP); defense response to Gram-positive bacterium (IMP); detection of molecule of bacterial origin (IEA); innate immune response (IMP); leukocyte chemotaxis involved in inflammatory response (IMP); lipopolysaccharide-mediated signaling pathway (IEA); lipopolysaccharide transport (IEA); macrophage activation involved in immune response (IDA); negative regulation of growth of symbiont in host (IMP); negative regulation of tumor necrosis factor production (IEA); opsonization (IC); positive regulation of chemokine production (IMP); positive regulation of interleukin-6 production (IEA); positive regulation of interleukin-8 production (IEA); positive regulation of macrophage activation (IEA); positive regulation of neutrophil chemotaxis (IMP); positive regulation of respiratory burst involved in inflammatory response (IMP); positive regulation of toll-like receptor 4 signaling pathway (IEA); positive regulation of tumor necrosis factor biosynthetic process (IMP); positive regulation of tumor necrosis factor production (IDA); response to lipopolysaccharide (IMP)
GO component: cell surface (IDA); extracellular space (IDA); extracellular vesicular exosome (IEA)
Domains: Bactericidal permeability-increasing protein, alpha/beta domain; Lipid-binding serum glycoprotein, C-terminal; Lipid-binding serum glycoprotein, N-terminal; Lipid-binding serum glycoprotein, conserved site